3-phenoxybenzylalcohol
Xenopus laevis, Comparative Toxicogenomics Database, MeSH C064809

Interactions in context:
- 3-phenoxybenzylalcohol inhibits the reaction [[6-fluorotestosterone co-treated with Norgestrel] binds to and results in increased activity of AR.L protein] (PMID 33049310)
- 3-phenoxybenzylalcohol binds to and results in increased activity of ESR1.L protein (PMID 33049310)
- 3-phenoxybenzylalcohol binds to and results in increased activity of ESR2.L protein (PMID 33049310)
